Relations of Homo sapiens CRISP2 in Comparative Toxicogenomics Database, through Pathway Commons

CRISP2 is affected by 5-aza-2'-deoxycytidine [PMID 19401350]; Arsenic [PMID 25304211]; aflatoxin B1 [PMID 27153756]; arsenite(3-) [PMID 23974009]; atrazine [PMID 22378314]; benzo[a]pyrene [PMID 27901495]; cadmium atom [PMID 35301059]; doxorubicin [PMID 16404146]; lithium chloride [PMID 15711924]; pentanal [PMID 26079696]; valproic acid [PMID 29154799].